Curated chemical-gene interactions, Comparative Toxicogenomics Database
Organism: Homo sapiens

Interactions in context:
- the compound inhibits the reaction [pregna-4,17-diene-3,16-dione results in decreased activity of NR1H4 protein] (PMID 25257666)

Effects on cell and tissue processes:
- the compound results in increased positive regulation of cell death, in HEK293 Cells (PMID 25257666)

Compound: surinabant (MeSH C492668)
